Text mining of the figure suggests these Homo sapiens genes: AKT1, GNAT2, GNAI2, PTEN, AKT3, RAC1, GNAZ, GNAI1, AKT2, RAC3, GNAT3, GNAI3, RAC2, RHOG, GNAT1, GNAO1

Caption: Model for S1P2 up-regulation impairs the activation of integrin αvβ3, chemotactic, wound-healing, and morphogenetic responses in senescent ECs. S1P1-mediated Akt/Rac signaling stimulates integrin αvβ3 activation, chemotactic, wound-healing, and morphogenetic responses in young ECs. In contrast, both S1P1 and S1P2 subtypes of S1P family receptors are up-regulated in senescent ECs. The increased expression of S1P2 antagonizes the “stimulatory” signaling mediated by S1P/S1P1pathway via elevating cellular PTEN phosphatase activity. The S1P2-mediated PTEN activation results in the inactivation of Rac GTPase, which ultimately inhibits the integrin αvβ3 activation, migratory, wound-healing, and morphogenetic capabilities in senescent ECs.
Paper: Up-regulating Sphingosine 1-Phosphate Receptor-2 Signaling Impairs  Chemotactic, Wound-healing, and Morphogenetic Responses in Senescent  Endothelial  Cells. Rosendo Estrada, et al. J Biol Chem. 2008 Oct 31;283(44):30363-30375. PMC2573088, FIGURE 11
Pathway figure: S1P2 up-regulation impairs the activation of  integrin AvB3, chemotactic,  wound-healing, and morphogenetic responses in senescent ECs
